A KEGG ortholog group

[Functional classification]
* KEGG Orthology (KO) > Brite Hierarchies > Protein families: genetic information processing > Transcription factors
* KEGG Orthology (KO) > Brite Hierarchies > Protein families: genetic information processing > Chaperones and folding catalysts
* Transcription factors > Eukaryotic type > beta-Scaffold factors with minor groove contacts > RHR (Rel homology region) Ankyrin only
* Chaperones and folding catalysts > Other chaperones and cochaperones > Others

This ortholog is NF-kappa-B inhibitor delta.
KEGG ortholog K14214
Symbol: NFKBID

[Genes in model organisms]
* Homo sapiens (human): NFKBID
* Mus musculus (house mouse): Nfkbid
* Rattus norvegicus (rat): Nfkbid
* Danio rerio (zebrafish): nfkbid

[Cross-references]
* GO: 0051059

[References]
* Fiorini E et al. Peptide-induced negative selection of thymocytes activates transcription of an NF-kappa B inhibitor. Mol Cell 9:637-48 (2002) doi:10.1016/S1097-2765(02)00469-0
